Organism: Streptococcus equi subsp. equi (strain 4047)

Sub-pathway: AMP from IMP
Step 1 of 2: Adenylosuccinate synthetase, gene purA (SEQ_2113), UniProt C0MAE4, EC 6.3.4.4
  IMP + L-aspartate + GTP = N(6)-(1,2-dicarboxyethyl)-AMP + GDP + phosphate + 2 H(+) [RHEA:15753]
  Cofactors: Mg(2+)
  Location: Cytoplasm
  Function: Plays an important role in the de novo pathway of purine nucleotide biosynthesis. Catalyzes the first committed step in the biosynthesis of AMP from IMP.
  Evidence for the pathway: by sequence model

Pathway: AMP biosynthesis via de novo pathway (purine metabolism) in Streptococcus equi subsp. equi (strain 4047).
